COT1 (SGD:S000005843)
GO-CAM causal activity model. Organism: Saccharomyces cerevisiae S288C.

Annotated activities:
- COT1 has cobalt ion transmembrane transporter activity [mutant phenotype: PMID 1508175]
- COT1 acts in cobalt ion transport [mutant phenotype: PMID 1508175]
- COT1 acts in zinc ion transport [genetic interaction: PMID 8058041]
- COT1 acts in intracellular zinc ion homeostasis [mutant phenotype: PMID 10856230]
- COT1 has zinc ion binding [automatically integrated combinatorial: PMID 30358795]
- COT1 has zinc ion transmembrane transporter activity [genetic interaction: PMID 8058041]
Other statements:
- COT1 (located in fungal-type vacuole membrane) [direct assay: PMID 27881666]
- COT1 (located in fungal-type vacuole) [direct assay: PMID 9712830]
- COT1 (located in mitochondrion) [high throughput direct assay: PMID 16823961]